RPS6KA1 (Homo sapiens): relations recorded in INOH
The pairs below are inferred automatically from reactions and complexes. Any citations are for those, not for the pair itself. Where INOH names a whole class, such as kinases, every member is listed, tested or not.

RPS6KA1 changes the state of AKT1 [PMID 13678960, 15996891, 16303314]; AKT2 [PMID 13678960, 15996891, 16303314]; AKT3 [PMID 13678960, 15996891, 16303314].
RPS6KA1 controls phosphorylation of AKT1 [PMID 15996891, 16303314]; AKT2 [PMID 15996891, 16303314]; AKT3 [PMID 15996891, 16303314].